Ajmaline Action Pathway (SMP0126271, PW127860)

Organism: Homo sapiens
Category: Metabolite Pathway / Drug Action

Description
Ajmaline is an antiarrhythmic used to manage a variety of forms of tachycardias. It can be found under the brand names Gilurytmal, Ritmos, and Aritmina. An alkaloid found in the root of Rauwolfia serpentina, among other plant sources. It is a class Ia antiarrhythmic agent that apparently acts by changing the shape and threshold of cardiac action potentials. Ajmaline produces potent sodium channel blocking effects and a very short half-life which makes it a very useful drug for acute intravenous treatments. The drug has been very popular in some countries for the treatment of atrial fibrillation in patients with the Wolff–Parkinson–White syndrome and in well tolerated monomorphic ventricular tachycardias. It has also been used for many years as a drug to challenge the conduction system of the heart in cases of bundle branch block and syncope. In these cases, abnormal prolongation of the HV interval has been taken as a proof for infrahisian conduction defects tributary for permanent pacemaker implantation. The class I antiarrhythmic agents interfere with the sodium channel. A class IA agent lengthens the action potential (right shift) which brings about improvement in abnormal heart rhythms. This drug in particular has a high affinity for the Nav 1.5 sodium channel. Some side effects of using ajmaline may include warm flushes, tingling skin, vertigo, and eye twitches.

Proteins
Voltage-dependent P/Q-type calcium channel subunit alpha-1A (CACNA1A, O00555); Voltage-dependent L-type calcium channel subunit beta-1 (CACNB1, Q02641); Voltage-dependent calcium channel subunit alpha-2/delta-2 (CACNA2D2, Q9NY47); Ryanodine receptor 2 (RYR2, Q92736); Tropomyosin alpha-1 chain (TPM1, P09493); Tropomyosin beta chain (TPM2, P07951); Sodium channel protein type 5 subunit alpha (SCN5A, Q14524); Potassium voltage-gated channel subfamily D member 3 (KCND3, Q9UK17); Kv channel-interacting protein 2 (KCNIP2, Q9NS61); Potassium voltage-gated channel subfamily E member 2 (KCNE2, Q9Y6J6); Potassium voltage-gated channel subfamily H member 2 (KCNH2, Q12809); Putative Dol-P-Glc:Glc(2)Man(9)GlcNAc(2)-PP-Dol alpha-1,2-glucosyltransferase (ALG10B, Q5I7T1); Potassium voltage-gated channel subfamily KQT member 1 (KCNQ1, P51787); Potassium voltage-gated channel subfamily E member 1 (KCNE1, P15382); ATP-binding cassette sub-family C member 8 (ABCC8, Q09428); ATP-sensitive inward rectifier potassium channel 8 (KCNJ8, Q15842); ATP-sensitive inward rectifier potassium channel 11 (KCNJ11, Q14654); ATP-binding cassette sub-family C member 9 (ABCC9, O60706); Inward rectifier potassium channel 2 (KCNJ2, P63252); Inward rectifier potassium channel 4 (KCNJ4, P48050); Potassium voltage-gated channel subfamily A member 5 (KCNA5, P22460); Disks large homolog 1 (DLG1, Q12959); G protein-activated inward rectifier potassium channel 1 (KCNJ3, P48549); G protein-activated inward rectifier potassium channel 4 (KCNJ5, P48544); Potassium channel subfamily K member 1 (KCNK1, O00180); Potassium/sodium hyperpolarization-activated cyclic nucleotide-gated channel 4 (HCN4, Q9Y3Q4); Voltage-dependent T-type calcium channel subunit alpha-1H (CACNA1H, O95180); Voltage-dependent T-type calcium channel subunit alpha-1G (CACNA1G, O43497); cAMP-dependent protein kinase catalytic subunit alpha (PRKACA, P17612); cAMP-dependent protein kinase type I-alpha regulatory subunit (PRKAR1A, P10644)

Compounds and other labels in the diagram
Ajmaline; Calcium; Potassium; Sodium; Troponin

References
PMID 29126136, PMID 15599706, PMID 15046072, PMID 8809036, PMID 11159936, PMID 21349352, PMID 23280837, PMID 28895081, PMID 11287421, PMID 10676964, PMID 11263977, PMID 11034315, PMID 11101505, PMID 15368194, PMID 19412172, PMID 8159766